Curated chemical-gene interactions, Comparative Toxicogenomics Database (part 2 of 14)
Organism: Homo sapiens

- [Gasoline results in increased abundance of [Particulate Matter co-treated with the compound]] which results in increased expression of ASNS mRNA (PMID 29432896)
- [[Gasoline co-treated with Ethanol] results in increased abundance of [Particulate Matter co-treated with the compound]] which results in decreased expression of ASPM mRNA (PMID 29432896)
- [Gasoline results in increased abundance of [Particulate Matter co-treated with the compound]] which results in decreased expression of ASPM mRNA (PMID 29432896)
- [[Gasoline co-treated with 1-Butanol] results in increased abundance of [Particulate Matter co-treated with the compound]] which results in increased expression of ASS1 mRNA (PMID 29432896)
- [[Gasoline co-treated with Ethanol] results in increased abundance of [Particulate Matter co-treated with the compound]] which results in increased expression of ASS1 mRNA (PMID 29432896)
- [Gasoline results in increased abundance of [Particulate Matter co-treated with the compound]] which results in increased expression of ASS1 mRNA (PMID 29432896)
- [[Gasoline co-treated with 1-Butanol] results in increased abundance of [Particulate Matter co-treated with the compound]] which results in increased expression of ASS1P11 mRNA (PMID 29432896)
- MAP2K4 mutant form inhibits the reaction [the compound analog results in increased phosphorylation of ATF2 protein] (PMID 24910982)
- [Gasoline results in increased abundance of [Particulate Matter co-treated with the compound]] which results in increased expression of ATF3 mRNA (PMID 29432896)
- [[Gasoline co-treated with Ethanol] results in increased abundance of [Particulate Matter co-treated with the compound]] which results in increased expression of ATF4 mRNA (PMID 29432896)
- [Gasoline results in increased abundance of [Particulate Matter co-treated with the compound]] which results in increased expression of ATF4 mRNA (PMID 29432896)
- ATM gene polymorphism affects the susceptibility to the compound (PMID 21873372)
- [[Gasoline co-treated with Ethanol] results in increased abundance of [Particulate Matter co-treated with the compound]] which results in decreased expression of ATP1B1 mRNA (PMID 29432896)
- [Gasoline results in increased abundance of [Particulate Matter co-treated with the compound]] which results in decreased expression of ATP1B1 mRNA (PMID 29432896)
- [[Gasoline co-treated with 1-Butanol] results in increased abundance of [Particulate Matter co-treated with the compound]] which results in increased expression of ATP2A2 mRNA (PMID 29432896)
- [Gasoline results in increased abundance of [Particulate Matter co-treated with the compound]] which results in increased expression of ATP2A2 mRNA (PMID 29432896)
- [[Gasoline co-treated with 1-Butanol] results in increased abundance of [Particulate Matter co-treated with the compound]] which results in increased expression of ATP2B4 mRNA (PMID 29432896)
- [[Gasoline co-treated with isobutyl alcohol] results in increased abundance of [Particulate Matter co-treated with the compound]] which results in decreased expression of ATP5F1EP2 mRNA (PMID 29432896)
- [[Gasoline co-treated with isobutyl alcohol] results in increased abundance of [Particulate Matter co-treated with the compound]] which results in decreased expression of ATP5MG mRNA (PMID 29432896)
- [Gasoline results in increased abundance of [Particulate Matter co-treated with the compound]] which results in decreased expression of ATP5MG mRNA (PMID 29432896)
- [[Gasoline co-treated with 1-Butanol] results in increased abundance of [Particulate Matter co-treated with the compound]] which results in decreased expression of ATP5MJ mRNA (PMID 29432896)
- [[Gasoline co-treated with Ethanol] results in increased abundance of [Particulate Matter co-treated with the compound]] which results in decreased expression of ATP5PD mRNA (PMID 29432896)
- [[Gasoline co-treated with isobutyl alcohol] results in increased abundance of [Particulate Matter co-treated with the compound]] which results in decreased expression of ATP5PF mRNA (PMID 29432896)
- [[Gasoline co-treated with Ethanol] results in increased abundance of [Particulate Matter co-treated with the compound]] which results in increased expression of ATP6V0B mRNA (PMID 29432896)
- [[Gasoline co-treated with isobutyl alcohol] results in increased abundance of [Particulate Matter co-treated with the compound]] which results in increased expression of ATP6V0B mRNA (PMID 29432896)
- [Gasoline results in increased abundance of [Particulate Matter co-treated with the compound]] which results in increased expression of ATP6V0B mRNA (PMID 29432896)
- [[Gasoline co-treated with 1-Butanol] results in increased abundance of [Particulate Matter co-treated with the compound]] which results in increased expression of ATP6V0C mRNA (PMID 29432896)
- [[Gasoline co-treated with isobutyl alcohol] results in increased abundance of [Particulate Matter co-treated with the compound]] which results in decreased expression of ATP6V0E1 mRNA (PMID 29432896)
- [[Gasoline co-treated with isobutyl alcohol] results in increased abundance of [Particulate Matter co-treated with the compound]] which results in decreased expression of ATP8B2 mRNA (PMID 29432896)
- [[Gasoline co-treated with 1-Butanol] results in increased abundance of [Particulate Matter co-treated with the compound]] which results in increased expression of ATP9A mRNA (PMID 29432896)
- [[Gasoline co-treated with isobutyl alcohol] results in increased abundance of [Particulate Matter co-treated with the compound]] which results in increased expression of ATP9A mRNA (PMID 29432896)
- [Gasoline results in increased abundance of [Particulate Matter co-treated with the compound]] which results in increased expression of ATP9A mRNA (PMID 29432896)
- [[Gasoline co-treated with 1-Butanol] results in increased abundance of [Particulate Matter co-treated with the compound]] which results in decreased expression of ATPAF1 mRNA (PMID 29432896)
- [Gasoline results in increased abundance of [Particulate Matter co-treated with the compound]] which results in increased expression of ATXN7L3 mRNA (PMID 29432896)
- [Gasoline results in increased abundance of [Particulate Matter co-treated with the compound]] which results in decreased expression of AVPI1 mRNA (PMID 29432896)
- [[Gasoline co-treated with 1-Butanol] results in increased abundance of [Particulate Matter co-treated with the compound]] which results in increased expression of AXIN1 mRNA (PMID 29432896)
- [[Gasoline co-treated with 1-Butanol] results in increased abundance of [Particulate Matter co-treated with the compound]] which results in increased expression of B4GALT5 mRNA (PMID 29432896)
- [[Gasoline co-treated with isobutyl alcohol] results in increased abundance of [Particulate Matter co-treated with the compound]] which results in increased expression of B4GALT5 mRNA (PMID 29432896)
- [Gasoline results in increased abundance of [Particulate Matter co-treated with the compound]] which results in increased expression of B4GALT5 mRNA (PMID 29432896)
- [[Gasoline co-treated with 1-Butanol] results in increased abundance of [Particulate Matter co-treated with the compound]] which results in increased expression of BAIAP2 mRNA (PMID 29432896)
- [[Gasoline co-treated with Ethanol] results in increased abundance of [Particulate Matter co-treated with the compound]] which results in increased expression of BAIAP2 mRNA (PMID 29432896)
- [[Gasoline co-treated with 1-Butanol] results in increased abundance of [Particulate Matter co-treated with the compound]] which results in increased expression of BCAR1 mRNA (PMID 29432896)
- [[Gasoline co-treated with isobutyl alcohol] results in increased abundance of [Particulate Matter co-treated with the compound]] which results in decreased expression of BCAR3 mRNA (PMID 29432896)
- [[Gasoline co-treated with isobutyl alcohol] results in increased abundance of [Particulate Matter co-treated with the compound]] which results in decreased expression of BCKDK mRNA (PMID 29432896)
- [[Gasoline co-treated with 1-Butanol] results in increased abundance of [Particulate Matter co-treated with the compound]] which results in increased expression of BCL3 mRNA (PMID 29432896)
- [Gasoline results in increased abundance of [Particulate Matter co-treated with the compound]] which results in increased expression of BCL3 mRNA (PMID 29432896)
- [[Gasoline co-treated with Ethanol] results in increased abundance of [Particulate Matter co-treated with the compound]] which results in decreased expression of BCL6 mRNA (PMID 29432896)
- [[Gasoline co-treated with 1-Butanol] results in increased abundance of [Particulate Matter co-treated with the compound]] which results in decreased expression of BEX1 mRNA (PMID 29432896)
- [[Gasoline co-treated with Ethanol] results in increased abundance of [Particulate Matter co-treated with the compound]] which results in decreased expression of BEX1 mRNA (PMID 29432896)
- [[Gasoline co-treated with isobutyl alcohol] results in increased abundance of [Particulate Matter co-treated with the compound]] which results in decreased expression of BEX1 mRNA (PMID 29432896)
- [Gasoline results in increased abundance of [Particulate Matter co-treated with the compound]] which results in decreased expression of BEX1 mRNA (PMID 29432896)
- [Gasoline results in increased abundance of [Particulate Matter co-treated with the compound]] which results in increased expression of BEX3 mRNA (PMID 29432896)
- [[Gasoline co-treated with Ethanol] results in increased abundance of [Particulate Matter co-treated with the compound]] which results in decreased expression of BGN mRNA (PMID 29432896)
- [[Gasoline co-treated with 1-Butanol] results in increased abundance of [Particulate Matter co-treated with the compound]] which results in increased expression of BHLHE40 mRNA (PMID 29432896)
- [[Gasoline co-treated with Ethanol] results in increased abundance of [Particulate Matter co-treated with the compound]] which results in decreased expression of BHLHE40 mRNA (PMID 29432896)
- [[Gasoline co-treated with isobutyl alcohol] results in increased abundance of [Particulate Matter co-treated with the compound]] which results in decreased expression of BHLHE40 mRNA (PMID 29432896)
- [Gasoline results in increased abundance of [Particulate Matter co-treated with the compound]] which results in decreased expression of BHLHE40 mRNA (PMID 29432896)
- [[Gasoline co-treated with 1-Butanol] results in increased abundance of [Particulate Matter co-treated with the compound]] which results in decreased expression of BICC1 mRNA (PMID 29432896)
- [[Gasoline co-treated with Ethanol] results in increased abundance of [Particulate Matter co-treated with the compound]] which results in decreased expression of BICC1 mRNA (PMID 29432896)
- [Gasoline results in increased abundance of [Particulate Matter co-treated with the compound]] which results in decreased expression of BICC1 mRNA (PMID 29432896)
- [[Gasoline co-treated with 1-Butanol] results in increased abundance of [Particulate Matter co-treated with the compound]] which results in increased expression of BIK mRNA (PMID 29432896)
- [[Gasoline co-treated with Ethanol] results in increased abundance of [Particulate Matter co-treated with the compound]] which results in increased expression of BIK mRNA (PMID 29432896)
- [[Gasoline co-treated with isobutyl alcohol] results in increased abundance of [Particulate Matter co-treated with the compound]] which results in increased expression of BIK mRNA (PMID 29432896)
- [Gasoline results in increased abundance of [Particulate Matter co-treated with the compound]] which results in increased expression of BIK mRNA (PMID 29432896)
- [[Gasoline co-treated with 1-Butanol] results in increased abundance of [Particulate Matter co-treated with the compound]] which results in decreased expression of BIRC5 mRNA (PMID 29432896)
- [[Gasoline co-treated with 1-Butanol] results in increased abundance of [Particulate Matter co-treated with the compound]] which results in decreased expression of BLZF1 mRNA (PMID 29432896)
- [[Gasoline co-treated with 1-Butanol] results in increased abundance of [Particulate Matter co-treated with the compound]] which results in decreased expression of BMI1 mRNA (PMID 29432896)
- [[Gasoline co-treated with Ethanol] results in increased abundance of [Particulate Matter co-treated with the compound]] which results in decreased expression of BMI1 mRNA (PMID 29432896)
- [[Gasoline co-treated with 1-Butanol] results in increased abundance of [Particulate Matter co-treated with the compound]] which results in increased expression of BNC1 mRNA (PMID 29432896)
- [[Gasoline co-treated with Ethanol] results in increased abundance of [Particulate Matter co-treated with the compound]] which results in increased expression of BNC1 mRNA (PMID 29432896)
- [Gasoline results in increased abundance of [Particulate Matter co-treated with the compound]] which results in increased expression of BNC1 mRNA (PMID 29432896)
- [[Gasoline co-treated with 1-Butanol] results in increased abundance of [Particulate Matter co-treated with the compound]] which results in decreased expression of BNIP3 mRNA (PMID 29432896)
- [[Gasoline co-treated with Ethanol] results in increased abundance of [Particulate Matter co-treated with the compound]] which results in decreased expression of BNIP3 mRNA (PMID 29432896)
- [[Gasoline co-treated with isobutyl alcohol] results in increased abundance of [Particulate Matter co-treated with the compound]] which results in decreased expression of BNIP3 mRNA (PMID 29432896)
- [Gasoline results in increased abundance of [Particulate Matter co-treated with the compound]] which results in decreased expression of BNIP3 mRNA (PMID 29432896)
- [[Gasoline co-treated with Ethanol] results in increased abundance of [Particulate Matter co-treated with the compound]] which results in decreased expression of BNIP3L mRNA (PMID 29432896)
- [[Gasoline co-treated with Ethanol] results in increased abundance of [Particulate Matter co-treated with the compound]] which results in decreased expression of BOLA3 mRNA (PMID 29432896)
- [[Gasoline co-treated with 1-Butanol] results in increased abundance of [Particulate Matter co-treated with the compound]] which results in increased expression of BSG mRNA (PMID 29432896)
- [[Gasoline co-treated with 1-Butanol] results in increased abundance of [Particulate Matter co-treated with the compound]] which results in decreased expression of BST2 mRNA (PMID 29432896)
- [[Gasoline co-treated with 1-Butanol] results in increased abundance of [Particulate Matter co-treated with the compound]] which results in decreased expression of BUB1 mRNA (PMID 29432896)
- [[Gasoline co-treated with Ethanol] results in increased abundance of [Particulate Matter co-treated with the compound]] which results in increased expression of BUD23 mRNA (PMID 29432896)
- [[Gasoline co-treated with 1-Butanol] results in increased abundance of [Particulate Matter co-treated with the compound]] which results in increased expression of C11ORF68 mRNA (PMID 29432896)
- [[Gasoline co-treated with 1-Butanol] results in increased abundance of [Particulate Matter co-treated with the compound]] which results in increased expression of C12ORF57 mRNA (PMID 29432896)
- [[Gasoline co-treated with Ethanol] results in increased abundance of [Particulate Matter co-treated with the compound]] which results in increased expression of C12ORF57 mRNA (PMID 29432896)
- [[Gasoline co-treated with Ethanol] results in increased abundance of [Particulate Matter co-treated with the compound]] which results in increased expression of C19ORF48P mRNA (PMID 29432896)
- [Gasoline results in increased abundance of [Particulate Matter co-treated with the compound]] which results in increased expression of C19ORF48P mRNA (PMID 29432896)
- [[Gasoline co-treated with 1-Butanol] results in increased abundance of [Particulate Matter co-treated with the compound]] which results in increased expression of C1ORF116 mRNA (PMID 29432896)
- [[Gasoline co-treated with Ethanol] results in increased abundance of [Particulate Matter co-treated with the compound]] which results in increased expression of C1ORF116 mRNA (PMID 29432896)
- [Gasoline results in increased abundance of [Particulate Matter co-treated with the compound]] which results in increased expression of C1ORF116 mRNA (PMID 29432896)
- [[Gasoline co-treated with 1-Butanol] results in increased abundance of [Particulate Matter co-treated with the compound]] which results in decreased expression of C21ORF58 mRNA (PMID 29432896)
- [[Gasoline co-treated with isobutyl alcohol] results in increased abundance of [Particulate Matter co-treated with the compound]] which results in decreased expression of C8ORF88 mRNA (PMID 29432896)
- [[Gasoline co-treated with Ethanol] results in increased abundance of [Particulate Matter co-treated with the compound]] which results in decreased expression of CA9 mRNA (PMID 29432896)
- [Gasoline results in increased abundance of [Particulate Matter co-treated with the compound]] which results in decreased expression of CA9 mRNA (PMID 29432896)
- [[Gasoline co-treated with isobutyl alcohol] results in increased abundance of [Particulate Matter co-treated with the compound]] which results in decreased expression of CACYBP mRNA (PMID 29432896)
- [[Gasoline co-treated with 1-Butanol] results in increased abundance of [Particulate Matter co-treated with the compound]] which results in decreased expression of CALM2 mRNA (PMID 29432896)
- [[Gasoline co-treated with Ethanol] results in increased abundance of [Particulate Matter co-treated with the compound]] which results in decreased expression of CALM2 mRNA (PMID 29432896)
- [[Gasoline co-treated with 1-Butanol] results in increased abundance of [Particulate Matter co-treated with the compound]] which results in increased expression of CAMK2B mRNA (PMID 29432896)
- [[Gasoline co-treated with Ethanol] results in increased abundance of [Particulate Matter co-treated with the compound]] which results in increased expression of CAMK2B mRNA (PMID 29432896)
- [Gasoline results in increased abundance of [Particulate Matter co-treated with the compound]] which results in increased expression of CAMK2B mRNA (PMID 29432896)
- [[Gasoline co-treated with Ethanol] results in increased abundance of [Particulate Matter co-treated with the compound]] which results in decreased expression of CANX mRNA (PMID 29432896)
- [[Gasoline co-treated with 1-Butanol] results in increased abundance of [Particulate Matter co-treated with the compound]] which results in increased expression of CARD10 mRNA (PMID 29432896)
- [[Gasoline co-treated with isobutyl alcohol] results in increased abundance of [Particulate Matter co-treated with the compound]] which results in increased expression of CARD10 mRNA (PMID 29432896)
- [Gasoline results in increased abundance of [Particulate Matter co-treated with the compound]] which results in increased expression of CARD10 mRNA (PMID 29432896)
- [[Gasoline co-treated with 1-Butanol] results in increased abundance of [Particulate Matter co-treated with the compound]] which results in decreased expression of CASP2 mRNA (PMID 29432896)
- [[Gasoline co-treated with Ethanol] results in increased abundance of [Particulate Matter co-treated with the compound]] which results in decreased expression of CASP2 mRNA (PMID 29432896)
- [[Gasoline co-treated with isobutyl alcohol] results in increased abundance of [Particulate Matter co-treated with the compound]] which results in decreased expression of CASP2 mRNA (PMID 29432896)
- [[Gasoline co-treated with 1-Butanol] results in increased abundance of [Particulate Matter co-treated with the compound]] which results in decreased expression of CAV1 mRNA (PMID 29432896)
- [Gasoline results in increased abundance of [Particulate Matter co-treated with the compound]] which results in decreased expression of CAV1 mRNA (PMID 29432896)
- [[Gasoline co-treated with 1-Butanol] results in increased abundance of [Particulate Matter co-treated with the compound]] which results in increased expression of CAV2 mRNA (PMID 29432896)
- [[Gasoline co-treated with isobutyl alcohol] results in increased abundance of [Particulate Matter co-treated with the compound]] which results in increased expression of CAV2 mRNA (PMID 29432896)
- [Gasoline results in increased abundance of [Particulate Matter co-treated with the compound]] which affects the expression of CAV2 mRNA (PMID 29432896)
- [[Gasoline co-treated with 1-Butanol] results in increased abundance of [Particulate Matter co-treated with the compound]] which results in increased expression of CBS mRNA (PMID 29432896)
- [Gasoline results in increased abundance of [Particulate Matter co-treated with the compound]] which results in increased expression of CBS mRNA (PMID 29432896)
- [[Gasoline co-treated with 1-Butanol] results in increased abundance of [Particulate Matter co-treated with the compound]] which results in increased expression of CBX4 mRNA (PMID 29432896)
- [[Gasoline co-treated with isobutyl alcohol] results in increased abundance of [Particulate Matter co-treated with the compound]] which results in decreased expression of CCDC12 mRNA (PMID 29432896)
- [[Gasoline co-treated with Ethanol] results in increased abundance of [Particulate Matter co-treated with the compound]] which results in increased expression of CCDC24 mRNA (PMID 29432896)
- [[Gasoline co-treated with isobutyl alcohol] results in increased abundance of [Particulate Matter co-treated with the compound]] which results in decreased expression of CCDC56 mRNA (PMID 29432896)
- [[Gasoline co-treated with 1-Butanol] results in increased abundance of [Particulate Matter co-treated with the compound]] which results in increased expression of CCDC85B mRNA (PMID 29432896)
- [Gasoline results in increased abundance of [Particulate Matter co-treated with the compound]] which results in decreased expression of CCDC85C mRNA (PMID 29432896)
- [[Gasoline co-treated with isobutyl alcohol] results in increased abundance of [Particulate Matter co-treated with the compound]] which results in decreased expression of CCDC92 mRNA (PMID 29432896)
- [[Gasoline co-treated with isobutyl alcohol] results in increased abundance of [Particulate Matter co-treated with the compound]] which results in decreased expression of CCDC93 mRNA (PMID 29432896)
- [[Gasoline co-treated with 1-Butanol] results in increased abundance of [Particulate Matter co-treated with the compound]] which results in increased expression of CCL20 mRNA (PMID 29432896)
- [[Gasoline co-treated with 1-Butanol] results in increased abundance of [Particulate Matter co-treated with the compound]] which results in increased expression of CCN1 mRNA (PMID 29432896)
- [[Gasoline co-treated with Ethanol] results in increased abundance of [Particulate Matter co-treated with the compound]] which results in decreased expression of CCN2 mRNA (PMID 29432896)
- [[Gasoline co-treated with isobutyl alcohol] results in increased abundance of [Particulate Matter co-treated with the compound]] which results in decreased expression of CCN2 mRNA (PMID 29432896)
- [Gasoline results in increased abundance of [Particulate Matter co-treated with the compound]] which results in decreased expression of CCN2 mRNA (PMID 29432896)
- [[Gasoline co-treated with 1-Butanol] results in increased abundance of [Particulate Matter co-treated with the compound]] which results in increased expression of CCND2 mRNA (PMID 29432896)
- [[Gasoline co-treated with Ethanol] results in increased abundance of [Particulate Matter co-treated with the compound]] which results in increased expression of CCND2 mRNA (PMID 29432896)
- [[Gasoline co-treated with isobutyl alcohol] results in increased abundance of [Particulate Matter co-treated with the compound]] which results in increased expression of CCND2 mRNA (PMID 29432896)
- [Gasoline results in increased abundance of [Particulate Matter co-treated with the compound]] which results in increased expression of CCND2 mRNA (PMID 29432896)
- [[Gasoline co-treated with Ethanol] results in increased abundance of [Particulate Matter co-treated with the compound]] which results in decreased expression of CCNY mRNA (PMID 29432896)
- [Gasoline results in increased abundance of [Particulate Matter co-treated with the compound]] which results in decreased expression of CCNY mRNA (PMID 29432896)
- [Gasoline results in increased abundance of [Particulate Matter co-treated with the compound]] which results in increased expression of CCP110 mRNA (PMID 29432896)
- [Gasoline results in increased abundance of [Particulate Matter co-treated with the compound]] which results in decreased expression of CCT6P3 mRNA (PMID 29432896)
- [[Gasoline co-treated with isobutyl alcohol] results in increased abundance of [Particulate Matter co-treated with the compound]] which results in decreased expression of CD24 mRNA (PMID 29432896)
- [[Gasoline co-treated with 1-Butanol] results in increased abundance of [Particulate Matter co-treated with the compound]] which results in increased expression of CD276 mRNA (PMID 29432896)
- [Gasoline results in increased abundance of [Particulate Matter co-treated with the compound]] which results in increased expression of CD276 mRNA (PMID 29432896)
- [[Gasoline co-treated with isobutyl alcohol] results in increased abundance of [Particulate Matter co-treated with the compound]] which results in increased expression of CD63 mRNA (PMID 29432896)
- [[Gasoline co-treated with Ethanol] results in increased abundance of [Particulate Matter co-treated with the compound]] which results in increased expression of CD74 mRNA (PMID 29432896)
- [[Gasoline co-treated with 1-Butanol] results in increased abundance of [Particulate Matter co-treated with the compound]] which results in increased expression of CD9 mRNA (PMID 29432896)
- [Gasoline results in increased abundance of [Particulate Matter co-treated with the compound]] which results in increased expression of CD9 mRNA (PMID 29432896)
- [[Gasoline co-treated with isobutyl alcohol] results in increased abundance of [Particulate Matter co-treated with the compound]] which results in decreased expression of CD99L2 mRNA (PMID 29432896)
- [Gasoline results in increased abundance of [Particulate Matter co-treated with the compound]] which results in decreased expression of CD99L2 mRNA (PMID 29432896)
- [[Gasoline co-treated with isobutyl alcohol] results in increased abundance of [Particulate Matter co-treated with the compound]] which results in decreased expression of CDC20 mRNA (PMID 29432896)
- [[Gasoline co-treated with 1-Butanol] results in increased abundance of [Particulate Matter co-treated with the compound]] which results in decreased expression of CDC26 mRNA (PMID 29432896)
- [Gasoline results in increased abundance of [Particulate Matter co-treated with the compound]] which results in decreased expression of CDC26 mRNA (PMID 29432896)
- [Gasoline results in increased abundance of [Particulate Matter co-treated with the compound]] which results in increased expression of CDC34 mRNA (PMID 29432896)
- [[Gasoline co-treated with 1-Butanol] results in increased abundance of [Particulate Matter co-treated with the compound]] which results in increased expression of CDCP1 mRNA (PMID 29432896)
- [Gasoline results in increased abundance of [Particulate Matter co-treated with the compound]] which results in increased expression of CDCP1 mRNA (PMID 29432896)
- [[Gasoline co-treated with 1-Butanol] results in increased abundance of [Particulate Matter co-treated with the compound]] which results in increased expression of CDH1 mRNA (PMID 29432896)
- [[Gasoline co-treated with Ethanol] results in increased abundance of [Particulate Matter co-treated with the compound]] which results in increased expression of CDH1 mRNA (PMID 29432896)
- [[Gasoline co-treated with isobutyl alcohol] results in increased abundance of [Particulate Matter co-treated with the compound]] which affects the expression of CDH1 mRNA (PMID 29432896)
- [[Gasoline co-treated with isobutyl alcohol] results in increased abundance of [Particulate Matter co-treated with the compound]] which results in increased expression of CDH1 mRNA (PMID 29432896)
- [Gasoline results in increased abundance of [Particulate Matter co-treated with the compound]] which results in increased expression of CDH1 mRNA (PMID 29432896)

Compound: Polycyclic Aromatic Hydrocarbons (MeSH D011084)
